Pathway figure: Pathways and compartmentation of FA supply for TAG synthesis in plants
Paper: Compartmentation of Triacylglycerol Accumulation in Plants. Kent D. Chapman, et al. J Biol Chem. 2012 Jan 20;287(4):2288-2294. PMC3268389, F1
Automatic matches of the figure's words to Homo sapiens gene names (unchecked): CAT, PC, FAS

Caption: Overview of pathways and compartmentation of FA supply for TAG synthesis in plants. Different oilseed species utilize different pathways for producing acetyl-CoA precursors and cofactors for FA synthesis. Not all are shown. In most oilseeds that accumulate large amounts of TAG, sucrose is imported into the cytosol and provides the ultimate source of carbohydrate for conversion to acetyl-CoA and then to oil. FAs are synthesized in the plastid stroma from acetyl-CoA and malonyl-CoA by a type II dissociable FAS complex. Hexose phosphates from sucrose metabolism can enter glycolysis in the cytosol or plastid to produce pyruvate (Pyr). PDH provides the direct source for acetyl-CoA via a reaction that also provides enough NADH to supply half of the reductant needed for FA synthesis. Malonyl-CoA is formed from acetyl-CoA, ATP, and HCO3− by ACCase. HCO3− is equilibrated with CO2 in the plastid stroma by carbonic anhydrase (CA). The conversion of acetyl-CoA and malonyl-CoA to FAs occurs through a series of condensation, dehydration, and reduction reactions. Three isoforms of ketoacyl-ACP synthase (KAS) cooperate to elongate acyl chains on an ACP platform to C16 or C18. KASIII initiates FA synthesis by condensation of acetyl-CoA and malonyl-ACP, KASI continues elongation to C16:0, and KASII provides the final elongation step from C16:0 to C18:0. 18:0 ACP is desaturated by a stearoyl-ACP desaturase (SAD) to generate 18:1 ACP, and two acyl-ACP thioesterases (FATA and FATB) release newly synthesized 16:0 FA, 18:0 FA, and 18:1 FA in the plastid stroma. Depending upon the plant species and the presence of thylakoid membranes, requisite NADPH and ATP for FAS can be generated by photosystems (PS). The CO2 from PDH can be recaptured by Rubisco, which can result in 20% higher yields of acetyl-CoA from sucrose. In non-green seeds, NADPH can also be generated by the oxidative pentose phosphate pathway (OPPP). Ribulose 1,5-bisphosphate (RuBP) is generated from hexose phosphate by the non-oxidative pentose phosphate pathway (PPP). ATP required for acetyl-CoA carboxylase can be produced by pyruvate kinase or imported into plastids from the cytosol (not shown). The products of FAS are activated to CoA by LACS in the chloroplast outer envelope before export to the ER for TAG synthesis. Export mechanisms are uncertain (dashed arrows) and may be via acyl-CoA (possibly involving acyl-CoA-binding proteins (ACBP)). Alternatively, after LPCAT activity at the plastid envelope, phospholipid (PC) may move to the ER through direct membrane contact sites (stromules or plastid-associated ER membranes) or by some as yet unknown mechanism. Glycerolipids are assembled in the ER (see details in ), and TAG emerges as lipid droplets (LD) that are stored in the cytosol. PEP, phosphoenolpyruvate; Ru5P, ribulose 5-phosphate; 3PGA, 3-phosphoglycerate.
